MetaCyc pathway: t-anethole biosynthesis

2 reactions in ModelSEED biochemistry, ordered through shared intermediates.

1. rxn21589 | anol synthase | NADPH + coumaryl acetate => NADP + Acetate + anol | EC 1.1.1.-; dG'0 -22.8 +/- 0.6 kcal/mol (eQuilibrator)
2. rxn25495 | RXN-9312.c | S-Adenosyl-L-methionine + anol <=> S-Adenosyl-homocysteine + H+ + Anethole

Classes: Cinnamate Biosynthesis; Phenylpropanoid Derivative Biosynthesis; Secondary Metabolite Biosynthesis

Contained in: epoxypseudoisoeugenol-2-methylbutanoate biosynthesis